Lipopolysaccharides
Cyprinus carpio, Comparative Toxicogenomics Database, MeSH D008070

Lipopolysaccharides results in increased expression of mRNA:
- CXCL8B.1, IL11A, IL12A, IL12BA, IL6, M17 (PMID 28263824)
- ARG2, IL1B, MMP9, NOS2, TNF (PMID 18557954)
- CXCL8, IL11, TNFA (PMID 29261303)
- IFNG1, IFNG1R, TBX21 (PMID 18657572)
- OPRD1, OPRK1, OPRM1 (PMID 18977430)
- CXCR1, CXCR2 (PMID 12880637)
- HSP70, NR3C1 (PMID 19061961)

Lipopolysaccharides results in decreased expression of mRNA:
- OPRD1, OPRK1 (PMID 18977430)
- IFNG1R (PMID 28263824)

Lipopolysaccharides results in increased expression of protein:
- MMP9 (PMID 18557954)

Interactions in context:
- bisphenol S promotes the reaction [Lipopolysaccharides results in increased expression of CXCL8 mRNA] (PMID 29261303)
- Lipopolysaccharides promotes the reaction [bisphenol S results in increased expression of CXCL8 mRNA] (PMID 29261303)
- [Amitriptyline co-treated with Fluoxetine co-treated with Mianserin] inhibits the reaction [Lipopolysaccharides results in increased expression of CXCL8B.1 mRNA] (PMID 28263824)
- Amitriptyline inhibits the reaction [Lipopolysaccharides results in increased expression of CXCL8B.1 mRNA] (PMID 28263824)
- Fluoxetine inhibits the reaction [Lipopolysaccharides results in increased expression of CXCL8B.1 mRNA] (PMID 28263824)
- Mianserin inhibits the reaction [Lipopolysaccharides results in increased expression of CXCL8B.1 mRNA] (PMID 28263824)
- Morphine inhibits the reaction [Lipopolysaccharides results in increased expression of CXCR1 mRNA] (PMID 18760300)
- [bisphenol S results in increased susceptibility to Lipopolysaccharides] which results in increased expression of IFNG1 mRNA (PMID 29261303)
- Lipopolysaccharides promotes the reaction [bisphenol S results in increased expression of IFNG1 mRNA] (PMID 29261303)
- [Amitriptyline co-treated with Fluoxetine co-treated with Mianserin] inhibits the reaction [Lipopolysaccharides results in decreased expression of IFNG1R mRNA] (PMID 28263824)
- Amitriptyline inhibits the reaction [Lipopolysaccharides results in decreased expression of IFNG1R mRNA] (PMID 28263824)
- Fluoxetine inhibits the reaction [Lipopolysaccharides results in decreased expression of IFNG1R mRNA] (PMID 28263824)
- Mianserin inhibits the reaction [Lipopolysaccharides results in decreased expression of IFNG1R mRNA] (PMID 28263824)
- [bisphenol S results in increased susceptibility to Lipopolysaccharides] which results in increased expression of IL10 mRNA (PMID 29261303)
- [Lipopolysaccharides co-treated with [Amitriptyline co-treated with Fluoxetine co-treated with Mianserin]] results in increased expression of IL10 mRNA (PMID 28263824)
- [Lipopolysaccharides co-treated with Amitriptyline] results in increased expression of IL10 mRNA (PMID 28263824)
- [Lipopolysaccharides co-treated with Fluoxetine] results in increased expression of IL10 mRNA (PMID 28263824)
- [Lipopolysaccharides co-treated with Mianserin] results in increased expression of IL10 mRNA (PMID 28263824)
- Lipopolysaccharides promotes the reaction [bisphenol S results in increased expression of IL10 mRNA] (PMID 29261303)
- bisphenol S promotes the reaction [Lipopolysaccharides results in increased expression of IL11 mRNA] (PMID 29261303)
- Lipopolysaccharides promotes the reaction [bisphenol S results in increased expression of IL11 mRNA] (PMID 29261303)
- [Amitriptyline co-treated with Fluoxetine co-treated with Mianserin] inhibits the reaction [Lipopolysaccharides results in increased expression of IL11A mRNA] (PMID 28263824)
- Amitriptyline inhibits the reaction [Lipopolysaccharides results in increased expression of IL11A mRNA] (PMID 28263824)
- Fluoxetine inhibits the reaction [Lipopolysaccharides results in increased expression of IL11A mRNA] (PMID 28263824)
- Mianserin inhibits the reaction [Lipopolysaccharides results in increased expression of IL11A mRNA] (PMID 28263824)
- [Amitriptyline co-treated with Fluoxetine co-treated with Mianserin] inhibits the reaction [Lipopolysaccharides results in increased expression of IL12A mRNA] (PMID 28263824)
- Amitriptyline inhibits the reaction [Lipopolysaccharides results in increased expression of IL12A mRNA] (PMID 28263824)
- bisphenol S promotes the reaction [Lipopolysaccharides results in increased expression of IL12A mRNA] (PMID 29261303)
- Fluoxetine inhibits the reaction [Lipopolysaccharides results in increased expression of IL12A mRNA] (PMID 28263824)
- Lipopolysaccharides promotes the reaction [bisphenol S results in increased expression of IL12A mRNA] (PMID 29261303)
- Mianserin inhibits the reaction [Lipopolysaccharides results in increased expression of IL12A mRNA] (PMID 28263824)
- [Amitriptyline co-treated with Fluoxetine co-treated with Mianserin] inhibits the reaction [Lipopolysaccharides results in increased expression of IL12BA mRNA] (PMID 28263824)
- Amitriptyline inhibits the reaction [Lipopolysaccharides results in increased expression of IL12BA mRNA] (PMID 28263824)
- Fluoxetine inhibits the reaction [Lipopolysaccharides results in increased expression of IL12BA mRNA] (PMID 28263824)
- Mianserin inhibits the reaction [Lipopolysaccharides results in increased expression of IL12BA mRNA] (PMID 28263824)
- [Amitriptyline co-treated with Fluoxetine co-treated with Mianserin] inhibits the reaction [Lipopolysaccharides results in increased expression of IL1B mRNA] (PMID 28263824)
- Amitriptyline inhibits the reaction [Lipopolysaccharides results in increased expression of IL1B mRNA] (PMID 28263824)
- bisphenol S promotes the reaction [Lipopolysaccharides results in increased expression of IL1B mRNA] (PMID 29261303)
- Fluoxetine inhibits the reaction [Lipopolysaccharides results in increased expression of IL1B mRNA] (PMID 28263824)
- Lipopolysaccharides promotes the reaction [bisphenol S results in increased expression of IL1B mRNA] (PMID 29261303)
- Mianserin inhibits the reaction [Lipopolysaccharides results in increased expression of IL1B mRNA] (PMID 28263824)
- Morphine inhibits the reaction [Lipopolysaccharides results in increased expression of IL1B mRNA] (PMID 18760300)
- [Amitriptyline co-treated with Fluoxetine co-treated with Mianserin] inhibits the reaction [Lipopolysaccharides results in increased expression of IL6 mRNA] (PMID 28263824)
- Amitriptyline inhibits the reaction [Lipopolysaccharides results in increased expression of IL6 mRNA] (PMID 28263824)
- bisphenol S promotes the reaction [Lipopolysaccharides results in increased expression of IL6 mRNA] (PMID 29261303)
- Fluoxetine inhibits the reaction [Lipopolysaccharides results in increased expression of IL6 mRNA] (PMID 28263824)
- Lipopolysaccharides promotes the reaction [bisphenol S results in increased expression of IL6 mRNA] (PMID 29261303)
- Mianserin inhibits the reaction [Lipopolysaccharides results in increased expression of IL6 mRNA] (PMID 28263824)
- [Amitriptyline co-treated with Fluoxetine co-treated with Mianserin] inhibits the reaction [Lipopolysaccharides results in increased expression of M17 mRNA] (PMID 28263824)
- Amitriptyline inhibits the reaction [Lipopolysaccharides results in increased expression of M17 mRNA] (PMID 28263824)
- Fluoxetine inhibits the reaction [Lipopolysaccharides results in increased expression of M17 mRNA] (PMID 28263824)
- Mianserin inhibits the reaction [Lipopolysaccharides results in increased expression of M17 mRNA] (PMID 28263824)
- Morphine inhibits the reaction [Lipopolysaccharides results in increased expression of NOS2 mRNA] (PMID 18760300)
- Morphine inhibits the reaction [Lipopolysaccharides results in increased expression of TNF mRNA] (PMID 18760300)
- bisphenol S promotes the reaction [Lipopolysaccharides results in increased expression of TNFA mRNA] (PMID 29261303)
- Lipopolysaccharides promotes the reaction [bisphenol S results in increased expression of TNFA mRNA] (PMID 29261303)

Effects on cell and tissue processes:
- Lipopolysaccharides results in increased positive regulation of macrophage activation, in Macrophages, Cells, Cultured (PMID 28263824)
